Papolb (MGI:MGI:1932115)
GO-CAM causal activity model. Organism: Mus musculus.

Annotated activities:
- Papolb has poly(A) RNA polymerase activity [sequence alignment, sequence similarity: PMID 11150526, PMID 11319863]
- Papolb has protein binding; input Gsg1 [physical interaction: PMID 18325338]
Other statements:
- Papolb (located in cytoplasm) [direct assay: PMID 11150526]
- Papolb (located in endoplasmic reticulum) [physical interaction: PMID 18325338]
- Papolb (located in nucleus) [direct assay: PMID 11150526]